Kinetic measurements of one enzymatic reaction
Arabidopsis thaliana: D-aminoacyl-tRNA deacylase (EC 3.1.1.96), GEK1 (Q9ZPQ3). Source: GEK1, a gene product of Arabidopsis thaliana involved in ethanol tolerance, is a D-aminoacyl-tRNA deacylase (PMID 17251192).
  - forward direction; cofactor Zn2+
Escherichia coli: D-aminoacyl-tRNA deacylase (EC 3.1.1.96), dtd (P0A6M4). Source: GEK1, a gene product of Arabidopsis thaliana involved in ethanol tolerance, is a D-aminoacyl-tRNA deacylase (PMID 17251192).
  - forward direction
Pyrococcus abyssi: D-aminoacyl-tRNA deacylase (EC 3.1.1.96), dtdA (Q9V2R8). Source: GEK1, a gene product of Arabidopsis thaliana involved in ethanol tolerance, is a D-aminoacyl-tRNA deacylase (PMID 17251192).
  - forward direction; cofactor Zn2+

Reaction: H2O + D-Aspartyl-tRNA(Asp) <-> D-Aspartate + tRNA(Asp) (SABIO-RK)